Cell type: Protophloem_sieve_element, metaphloem_sieve_element, phloem_seive_element_precursors, companion_cells, seedling
Species: Zea mays
Database: GreenCells
Tissue: seedling

Published markers (2):
- Zm00001d015407:  -; https://doi.org/10.1016/j.cell.2021.04.014
- Zm00001d047837:  -; https://doi.org/10.1016/j.cell.2021.04.014
